Flavonoids on Cancer, Cardiovascular and Neurodegenerative Diseases: Role of NFKB Signaling Pathway
Effects of Flavonoids on Cancer, Cardiovascular and Neurodegenerative Diseases: Role of NF-κB Signaling Pathway. Maria Magdalena Barreca, et al. Int J Mol Sci. 2023 Jun;24(11). PMC10252664, F2

A schematic illustration of the effects of flavonoids in different human diseases mediated by NF-κB signaling pathway

Text mining of the figure suggests these Homo sapiens genes: PSMA1, PSMA2, PSMA3, PSMA4, PSMA5, PSMA6, PSMA7, PSMA8, PSMB1, PSMB10, PSMB2, PSMB3, PSMB4, PSMB5, PSMB6, PSMB7, PSMB8, PSMB9, PSMC1, PSMC2, PSMC3, PSMC4, PSMC5, PSMC6, PSMD1, PSMD10, PSMD11, PSMD12, PSMD13, PSMD14, PSMD2, PSMD3, PSMD4, PSMD5, PSMD6, PSMD7, PSMD8, PSMD9, PSME1, PSME2, PSME3, PSMF1, SEM1, USP5, NFKB1, TLR1, TLR2, TLR3, TLR4, TLR5, TLR6, TLR7, TLR8, TLR9, TLR10, CHUK, IKBKB, IKBKG, IKBKE, TBK1, EPHB2, MAPK1, MAPK3, ITK, SLC22A3
